Transcription factor: SATB2 (SATB homeobox 2)
Organism: Homo sapiens
Source: CollecTRI
Content: signed transcription factor to target gene interactions collected from curated and text-mined resources

Activated targets (24):
- CD44 (CD44 molecule (IN blood group)): Pavlidis2021 (sign from the factor's usual mode); PMID 27784965, 28167342
- HBG1 (hemoglobin subunit gamma 1): ExTRI, GOA; PMID 22825848
- BCL2 (BCL2 apoptosis regulator): Pavlidis2021; PMID 28167342
- POU5F1 (POU class 5 homeobox 1): Pavlidis2021; PMID 28167342
- VGLL2 (vestigial like family member 2): ExTRI (sign from the factor's usual mode); PMID 18077674
- NANOG (Nanog homeobox): GEREDB, Pavlidis2021; PMID 19933152, 28167342
- SNAI1 (snail family transcriptional repressor 1): Pavlidis2021; PMID 28167342
- ZEB1 (zinc finger E-box binding homeobox 1): Pavlidis2021; PMID 28167342
- CDH2 (cadherin 2): Pavlidis2021; PMID 28167342
- CNTF (ciliary neurotrophic factor): ExTRI (sign from the factor's usual mode); PMID 21123581
- CD24 (CD24 molecule): Pavlidis2021; PMID 28167342
- SKI (SKI proto-oncogene): ExTRI (sign from the factor's usual mode); PMID 22334647
- IGHM (immunoglobulin heavy constant mu): SIGNOR; PMID 14701874
- HBE1 (hemoglobin subunit epsilon 1): ExTRI (sign from the factor's usual mode); PMID 22825848
- LEF1 (lymphoid enhancer binding factor 1): Pavlidis2021; PMID 28167342
- KAT2B (lysine acetyltransferase 2B): ExTRI (sign from the factor's usual mode); PMID 22825848
- SNAI2 (snail family transcriptional repressor 2): Pavlidis2021; PMID 28167342
- SLC18A3 (solute carrier family 18 member A3): GEREDB; PMID 21123581
- DCC (DCC netrin 1 receptor): Pavlidis2021; PMID 24739528
- SP7 (Sp7 transcription factor): TFactS; PMID 21385070
- MYC (MYC proto-oncogene, bHLH transcription factor): Pavlidis2021; PMID 28167342
- UPF3B (UPF3B regulator of nonsense mediated mRNA decay): ExTRI, Pavlidis2021, SIGNOR, TRRUST; PMID 23925499
- CHAT (choline O-acetyltransferase): GEREDB; PMID 21123581
- SATB2 (SATB homeobox 2): ExTRI (sign from the factor's usual mode); PMID 21828043

Repressed targets (9):
- AXIN2 (axin 2): Pavlidis2021; PMID 27784965
- BCL11B (BCL11 transcription factor B): ExTRI, Pavlidis2021, SIGNOR; PMID 18255030, 18255031, 31666685
- CDH1 (cadherin 1): Pavlidis2021; PMID 28167342
- HOXA2 (homeobox A2): GEREDB; PMID 16751095
- MEIS2 (Meis homeobox 2): Pavlidis2021; PMID 27784965
- NR4A2 (nuclear receptor subfamily 4 group A member 2): SIGNOR; PMID 31666685
- PERP (p53 apoptosis effector related to PMP22): Pavlidis2021; PMID 21965674
- PROM1 (prominin 1): Pavlidis2021; PMID 27784965
- TP63 (tumor protein p63): TRRUST; PMID 21965674
